Regulon: TrpR regulon
Species: Reinekea sp. MED297
Database: RegPrecise 3
Biological process: Tryptophan biosynthesis
Effector: Tryptophan
Regulator family: TrpR
Regulator locus tag: MED297_18498
Regulog: TrpR - Oceanospirillales/Alteromonadales
Regulator type: Transcription factor
Regulation mode: repressor
Size: 3 genes in 1 operons
Method: comparative genomics reconstruction; positions are relative to the first gene's start codon

Regulated operons:
Operon trpR-trpE-trpG
  Site: TGTTATAGCATACTAGTACA at -19 (score 4.5)
  trpR (MED297_18498): Trp operon repressor
  trpE (MED297_18503): Anthranilate synthase, aminase component (EC 4.1.3.27)
  trpG (MED297_18508): Anthranilate synthase, amidotransferase component (EC 4.1.3.27)
